Reaction: PMF (MNXM01) [side 1] + ADP-alpha-D-glucose (MNXM1105977) [side 1] = PMF (MNXM01) [side 2] + ADP-alpha-D-glucose (MNXM1105977) [side 2]
Mass and charge balanced. Transport between compartments.

The same reaction in each source database:
- MetaCyc: ADP-alpha-D-glucose [outside] + H+ [outside] <=> ADP-alpha-D-glucose [inside] + H+ [inside]

Names: ADP-glucose:proton symport

Source identifiers: MetaCyc TRANS-RXN-476
MetaNetX MNXR200703
